Ortholog: dodecanoy-ACP synthase
KEGG ortholog K21788
Symbol: redP

## Reactions catalysed
- Malonyl-CoA + Acetyl-CoA <=> Dodecanoyl-[acyl-carrier protein] (R11671)

## Pathways
- Prodigiosin biosynthesis (map00333)
- Biosynthesis of secondary metabolites (map01110)

## Cross-references
- COG: COG0332

## References
- Singh R et al. Streptomyces coelicolor RedP and FabH enzymes, initiating undecylprodiginine and fatty acid biosynthesis, exhibit distinct acyl-CoA and malonyl-acyl carrier protein substrate specificities. FEMS Microbiol Lett 328:32-8 (2012) doi:10.1111/j.1574-6968.2011.02474.x
- Williamson NR et al. Biosynthesis of the red antibiotic, prodigiosin, in Serratia: identification of a novel 2-methyl-3-n-amyl-pyrrole (MAP) assembly pathway, definition of the terminal condensing enzyme, and implications for undecylprodigiosin biosynthesis in Streptomyces. Mol Microbiol 56:971-89 (2005) doi:10.1111/j.1365-2958.2005.04602.x
